# two-component system, LytTR family, high-concentration pyruvate response regulator
KEGG ortholog K27885
Symbol: pyrR

Pathways:
* Two-component system (map02020)

Functional classification:
* KEGG Orthology (KO) > Brite Hierarchies > Protein families: signaling and cellular processes > Two-component system
* Two-component system > LytTR family > PyrS-PyrR (pyruvate reutilization)

Genes in model organisms:
* Escherichia coli K-12 MG1655: pyrR

Cross-references:
* COG: COG3279
* GO: 0000156

References:
* Miyake Y et al. Regulatory roles of pyruvate-sensing two-component system PyrSR (YpdAB) in Escherichia coli K-12. FEMS Microbiol Lett 366:5281236 (2019) doi:10.1093/femsle/fnz009
* Behr S et al. Identification of a novel nutrient-sensing histidine kinase/response regulator network in Escherichia coli. J Bacteriol 196:2023-9 (2014) doi:10.1128/JB.01554-14
* Fried L et al. Identification of a target gene and activating stimulus for the YpdA/YpdB histidine kinase/response regulator system in Escherichia coli. J Bacteriol 195:807-15 (2013) doi:10.1128/JB.02051-12
